CHM (Homo sapiens): relations recorded in Comparative Toxicogenomics Database
Pathway Commons computed the links between genes from records about chemicals. Many just mean that two genes share a chemical or a treatment in the cited papers.

CHM has its expression controlled by NOG [PMID 27188386].
CHM has its state changed by AQP7 [PMID 11972053, 32406909]; AQP9 [PMID 11972053, 19341753, 32406909]; AS3MT [PMID 28537708, 32406909]; CTSL [PMID 23968587, 32406909]; GSTO1 [PMID 16930657, 32406909]; PNP [PMID 12928150, 19248796, 32406909]; SLCO1B1 [PMID 16479312, 32406909].
CHM is affected by (-)-demecolcine [PMID 23649840]; 2-methylcholine [PMID 21179406]; CGP 52608 [PMID 28238834]; Copper [PMID 20971185]; FR900359 [PMID 37730182]; Lactic Acid [PMID 30851411]; Vincristine [PMID 23649840]; acrylamide [PMID 28959563, 32763439]; aflatoxin B1 [PMID 27153756]; aristolochic acid A [PMID 33212167]; arsenite(3-) [PMID 32406909]; benzo[a]pyrene [PMID 27901495]; bisphenol A [PMID 32028606, 32145629, 33296240, 37894381]; clorgyline [PMID 19691856]; dorsomorphin [PMID 27188386]; doxorubicin [PMID 29803840]; ethyl methanesulfonate [PMID 23649840]; formaldehyde [PMID 23649840]; ivermectin [PMID 32959892]; methyl methanesulfonate [PMID 23649840]; nickel atom [PMID 24768652, 25583101]; paracetamol [PMID 26690555]; perfluorooctane-1-sulfonic acid [PMID 27153767]; phenylmercury acetate [PMID 26272509, 27188386]; temozolomide [PMID 31758290].
CHM is affected by trichostatin A [PMID 24935251]; valproic acid [PMID 23179753, 26272509, 27188386, 28001369]; vorinostat [PMID 27188386].
CHM is in a complex with G3BP1; RORA.